methylmalonic acid
Type: synthetic organic

Targets:
1. succinate receptor [SUCNR1] (agonist, full agonist; pEC50 3.8; human; PMID 28160606)
2. succinate receptor [SUCNR1] (agonist, full agonist; pEC50 3.5; human; PMID 15141213)